Coenzyme A biosynthesis in Idiomarina loihiensis (strain ATCC BAA-735 / DSM 15497 / L2-TR)

Class: Cofactor biosynthesis

Sub-pathway: CoA from (R)-pantothenate
Step 1 of 5: Type III pantothenate kinase, gene coaX (IL2002), UniProt Q5QY78, EC 2.7.1.33
  (R)-pantothenate + ATP = (R)-4'-phosphopantothenate + ADP + H(+) [RHEA:16373]
  Cofactors: NH4(+), K(+)
  Location: Cytoplasm
  Evidence for the pathway: by sequence model
Step 4 of 5: Phosphopantetheine adenylyltransferase, gene coaD (IL0271), UniProt Q5QUN6, EC 2.7.7.3
  (R)-4'-phosphopantetheine + ATP + H(+) = 3'-dephospho-CoA + diphosphate [RHEA:19801]
  Cofactors: Mg(2+)
  Location: Cytoplasm
  Function: Reversibly transfers an adenylyl group from ATP to 4'-phosphopantetheine, yielding dephospho-CoA (dPCoA) and pyrophosphate.
  Evidence for the pathway: by sequence model
Step 5 of 5: Dephospho-CoA kinase, gene coaE (IL0449), UniProt Q5R0N3, EC 2.7.1.24
  3'-dephospho-CoA + ATP = ADP + CoA + H(+) [RHEA:18245]
  Location: Cytoplasm
  Evidence for the pathway: by sequence model
